# sorting nexin-17
KEGG ortholog K17929
Symbol: SNX17

Functional classification
* KEGG Orthology (KO) > Brite Hierarchies > Protein families: signaling and cellular processes > Domain-containing proteins not elsewhere classified
* Domain-containing proteins not elsewhere classified > Phox homology (PX) domain-containing proteins > Sorting nexins

Genes in model organisms
* Homo sapiens (human): SNX17
* Mus musculus (house mouse): Snx17
* Drosophila melanogaster (fruit fly): Snx17
* Caenorhabditis elegans (nematode): snx-17
* Rattus norvegicus (rat): Snx17
* Danio rerio (zebrafish): snx17

Cross-references
* GO: 0050750

References
* Czubayko M et al. Sorting nexin 17, a non-self-assembling and a PtdIns(3)P high class affinity protein, interacts with the cerebral cavernous malformation related protein KRIT1. Biochem Biophys Res Commun 345:1264-72 (2006) PMID:16712798
* Steinberg F et al. SNX17 protects integrins from degradation by sorting between lysosomal and recycling pathways. J Cell Biol 197:219-30 (2012) PMID:22492727
